Transcription factor: SP1 (Sp1 transcription factor) (part 3 of 4)
Species: Homo sapiens
Database: OmniPath curated transcription factor targets

Targets, with the resources that list them, continued:
- KHDC4: ENCODE-distal
- KHSRP: ENCODE-proximal
- KIAA0319L: ENCODE-proximal
- KIAA0930: ENCODE-distal
- KIF2C: CollecTRI, DoRothEA, ExTRI, TFactS, TRRUST; PMID 18440323
- KIRREL2: CollecTRI, DoRothEA, ExTRI, HTRI, HTRIdb; PMID 19703278
- KISS1: CollecTRI, DoRothEA, ENCODE-distal, ExTRI, TRRUST; PMID 16260418, 16964286, 17626016, 17656465, 22582096
- KIT: CollecTRI, DoRothEA, DoRothEA-A, ExTRI, HTRI, HTRIdb, Pavlidis2021, RegNetwork, TRED, TRRUST; PMID 20833840, 24008320, 9834219
- KLC3: ENCODE-distal
- KLF1: ENCODE-distal
- KLF8: ARACNe-GTEx, CollecTRI, DoRothEA, DoRothEA-A, ExTRI, HTRI, HTRIdb, NTNU.Curated, TRRUST; PMID 18353772
- KLHDC10: ENCODE-proximal
- KLK3: CollecTRI, DoRothEA, DoRothEA-A, ExTRI, HTRI, HTRIdb, SIGNOR, TRRUST; PMID 14726517, 15661808, 15708372, 23662037, 9154804
- KLK8: ENCODE-distal
- KMT5C: ENCODE-proximal
- KPNB1: ENCODE-distal, ENCODE-proximal
- KRT1: ENCODE-distal
- KRT13: ENCODE-distal
- KRT14: CollecTRI, DoRothEA, ENCODE-distal, ExTRI, TRRUST; PMID 16273259, 22911849, 9154804
- KRT15: ENCODE-distal
- KRT16: CollecTRI, DoRothEA, ENCODE-distal, ExTRI, RegNetwork, SIGNOR, TRED, TRRUST; PMID 12954631
- KRT17: DoRothEA, ENCODE-distal, RegNetwork, TRED
- KRT18 (keratin 18): CollecTRI, DoRothEA, DoRothEA-A, ExTRI, GEREDB, HTRI, HTRIdb, ReMap, RegNetwork, TRED, TRRUST; PMID 10094831, 7537848
- KRT19: CollecTRI, DoRothEA, ENCODE-distal, RegNetwork, TFactS, TRED, TRRD, TRRUST; PMID 10859317
- KRT222 (keratin 222): ENCODE-distal
- KRT31: ENCODE-distal
- KRT5: CollecTRI, DoRothEA, ENCODE-distal, RegNetwork, TRED, TRRUST; PMID 12024040
- KRT6A: ENCODE-distal
- KRT6C: ENCODE-distal
- KRT75: ENCODE-distal
- KRTDAP: ENCODE-distal
- LAMA1: CollecTRI, DoRothEA, ExTRI, NTNU.Curated, TFactS, TRRUST; PMID 12519763, 15220343, 17141338
- LAMA2: ENCODE-distal
- LAMA3: CollecTRI, ENCODE-distal, ExTRI; PMID 18664273
- LAMC2: ENCODE-distal
- LAMP1: ENCODE-distal
- LAT: CollecTRI, ENCODE-distal, ExTRI; PMID 18343609
- LAT2: ENCODE-distal
- LATS1: ENCODE-distal
- LCAT: CollecTRI, DoRothEA, DoRothEA-A, ExTRI, HTRI, HTRIdb, RegNetwork, TRED, TRRUST; PMID 9610763
- LCK: ENCODE-distal
- LCN2 (lipocalin 2): ENCODE-distal
- LCP1: CollecTRI, DoRothEA, ENCODE-distal, ExTRI, PAZAR; PMID 16281503, 12082130
- LDHA: CollecTRI, DoRothEA, ExTRI, RegNetwork, TRED, TRRUST; PMID 7998973, 9723176
- LDHC: CollecTRI, DoRothEA, ExTRI, GEREDB, TRRUST; PMID 18930904
- LDLR: CollecTRI, DoRothEA, DoRothEA-A, ExTRI, HTRI, HTRIdb, NTNU.Curated, ReMap, TFactS, TRRD, TRRUST; PMID 10224053, 10841543, 10894816, 11250935, 11792717, 14568562, 14998783, 16303770 and 8 more
- LEF1: DoRothEA, ENCODE-distal, RegNetwork, TRED
- LENG1: ENCODE-proximal
- LEP: CollecTRI, DoRothEA, DoRothEA-A, ExTRI, PAZAR, TRRUST; PMID 10428494, 11162472, 12760745, 16011026, 16931573, 17496155, 18559540, 19408304 and 1 more
- LHCGR: CollecTRI, DoRothEA, DoRothEA-A, ExTRI, HTRI, HTRIdb, RegNetwork, TFactS, TRED, TRRD; PMID 10491299, 12972613, 16943418, 8756564
- LIMK1: ENCODE-distal
- LIN37: ENCODE-proximal
- LIPG (lipase G, endothelial type): ENCODE-distal
- LITAF: CollecTRI, DoRothEA, ENCODE-distal, ExTRI, ReMap; PMID 1730658
- LMO4: CollecTRI, DoRothEA, ExTRI, TRRUST; PMID 23291272
- LNPK: ENCODE-distal
- LORICRIN: CollecTRI, DoRothEA, ExTRI, TRRUST; PMID 12200429, 23163652, 23341029
- LOXL4: CollecTRI, DoRothEA, ExTRI, TRRUST; PMID 18949373
- LPL (lipoprotein lipase): CollecTRI, DoRothEA, ExTRI, TRRUST; PMID 18793716, 9788252
- LRCH4: ENCODE-proximal
- LRP5 (LDL receptor related protein 5): CollecTRI, DoRothEA, DoRothEA-A, ExTRI, GEREDB, HTRI, HTRIdb, TRRUST; PMID 20141633
- LRPPRC: ENCODE-distal
- LRRC45: ENCODE-proximal
- LSP1: CollecTRI, DoRothEA, TRRUST; PMID 9257843
- LSR: ENCODE-distal
- LTBP4 (latent transforming growth factor beta binding protein 4): CollecTRI, DoRothEA, ExTRI, NTNU.Curated, ReMap, TRRUST; PMID 23741501
- LTC4S: CollecTRI, DoRothEA, DoRothEA-A, HTRI, HTRIdb, ORegAnno, RegNetwork, TFactS, TRED, TRRD, TRRUST; PMID 10722737, 10919991
- LTF: CollecTRI, DoRothEA, ExTRI, RegNetwork, TRED, TRRUST; PMID 10845904, 9666128
- LUZP2 (leucine zipper protein 2): ENCODE-distal
- LUZP4: ENCODE-distal
- LY86: ENCODE-distal
- LYNX1: ENCODE-proximal
- LYPD5: ENCODE-distal
- LYZ (lysozyme): CollecTRI, DoRothEA, ExTRI, TRRUST; PMID 15504356
- LZTS1: ENCODE-distal
- MAB21L1: ENCODE-distal
- MACO1: ENCODE-proximal
- MACROD1: CollecTRI, DoRothEA, DoRothEA-A, ExTRI, GEREDB, ORegAnno, PAZAR, TRRUST; PMID 15691879, 18206366
- MAD1L1: DoRothEA, ENCODE-distal, ReMap
- MAF1: ENCODE-proximal
- MAGEA12: ENCODE-distal
- MAGEA2B: ENCODE-distal
- MAGEA3: ENCODE-distal
- MAGEA6: ENCODE-distal
- MAGEB1: ENCODE-distal
- MAGEB2: ENCODE-distal
- MAML1: PAZAR; PMID 10722737, 10919991
- MAOA: CollecTRI, ExTRI, GEREDB, NTNU.Curated, PAZAR; PMID 15654081, 16728402, 19661285, 7996184
- MAOB: CollecTRI, DoRothEA, DoRothEA-A, ExTRI, HTRI, HTRIdb, NTNU.Curated, SIGNOR, TRRUST; PMID 11259630, 11956220, 12855685, 14697878, 15024015, 15279563, 19401466, 20980443
- MAP1LC3B: ENCODE-proximal
- MAPK1: CollecTRI, ENCODE-proximal, ExTRI; PMID 10727414, 12220517, 16797880, 17889508, 18372343, 20121399, 20506264, 20882567 and 1 more
- MAT2A: CollecTRI, DoRothEA, ExTRI, NTNU.Curated, RegNetwork, TFactS, TRED, TRRD, TRRUST; PMID 11124935, 11427482, 11476892
- MAT2B: CollecTRI, DoRothEA, RegNetwork, TRED, TRRUST; PMID 11337507
- MBP: CollecTRI, DoRothEA, ExTRI, NTNU.Curated, PAZAR; PMID 10457364, 12773549, 15523643, 15695521, 17403142, 19145069, 20882567, 1690988 and 2 more
- MCTS1: CollecTRI, DoRothEA, RegNetwork, TRED, TRRUST; PMID 12938157
- MDM2 (MDM2 proto-oncogene): CollecTRI, DoRothEA, ExTRI, TRRUST; PMID 11226218, 15550242, 17214373, 17634539, 18026875, 18814047, 23584477
- ME1: CollecTRI, DoRothEA, ExTRI, NTNU.Curated, TRRUST; PMID 7784173, 9872397
- MEF2C: ENCODE-distal
- MEIOB: ENCODE-distal
- MEOX2: DoRothEA, ORegAnno; PMID 7623821
- MET: CollecTRI, DoRothEA, DoRothEA-A, ExTRI, ReMap, RegNetwork, SIGNOR, TFactS, TRED, TRRD, TRRUST; PMID 11910354, 12473536, 15067326, 17283128, 21831840, 9223667
- MGMT: CollecTRI, DoRothEA, ExTRI, GEREDB, HOCOMOCO, TRRUST; PMID 1423289, 19846904, 22675172, 7523853
- MICA: CollecTRI, DoRothEA, ExTRI, TRRUST; PMID 19139882
- MICB: CollecTRI, DoRothEA, ExTRI, TRRUST; PMID 19139882, 23527639
- MIF: CollecTRI, DoRothEA, DoRothEA-A, ExTRI, GEREDB, HTRI, HTRIdb, TRRUST; PMID 18034423, 21087445
- MIP: CollecTRI, DoRothEA, DoRothEA-A, ExTRI, ORegAnno, PAZAR, RegNetwork, TRED; PMID 12760745, 9421492
- MIR22HG: ENCODE-proximal
- MLH1: ENCODE-distal
- MLPH: ENCODE-distal
- MMAB: ENCODE-proximal
- MME: CollecTRI, DoRothEA, RegNetwork, TFactS, TRED, TRRD, TRRUST; PMID 14510963
- MMP10: ENCODE-distal
- MMP11: CollecTRI, DoRothEA, ExTRI, HOCOMOCO, TRRUST; PMID 22227581
- MMP14: CollecTRI, DoRothEA, ExTRI, GEREDB, GOA, RegNetwork, TRED, TRRUST; PMID 10721699, 12093818, 14979875, 15592504, 17534446, 18568943, 18927121, 23394613
- MMP2: CollecTRI, DoRothEA, DoRothEA-A, ExTRI, HTRI, HTRIdb, IntAct, RegNetwork, TRED, TRRUST; PMID 10506168, 15317818, 16453304, 16575904, 17258390, 19061309, 19126647, 19853299 and 3 more
- MMP28: CollecTRI, DoRothEA, ExTRI, GEREDB, RegNetwork, TRED, TRRUST; PMID 11574168, 20144149
- MMP9: CollecTRI, DoRothEA, DoRothEA-A, ExTRI, ORegAnno, RegNetwork, TFactS, TRED, TRRD, TRRUST; PMID 11060311, 11830485, 17049831, 18028425, 18357389, 19616522, 20529870, 20638438 and 10 more
- MMRN1 (multimerin 1): CollecTRI, DoRothEA, TRRUST; PMID 15631312
- MNDA: CollecTRI, DoRothEA, RegNetwork, TRED, TRRUST; PMID 8809111
- MNT: DoRothEA, ENCODE-proximal, JASPAR, ReMap
- MPG: CollecTRI, DoRothEA, RegNetwork, TRED, TRRUST; PMID 10563836
- MPND: ENCODE-proximal
- MPO: CollecTRI, DoRothEA, DoRothEA-A, ExTRI, HTRI, HTRIdb, TRRUST; PMID 12057865, 17521322, 8662930
- MPV17L2: ENCODE-proximal
- MRPL40: ENCODE-proximal
- MS4A1: CollecTRI, ENCODE-distal, ExTRI; PMID 20686505
- MSANTD4 (Myb/SANT DNA binding domain containing 4 with coiled-coils): ENCODE-proximal
- MSH5: ENCODE-proximal
- MSMO1: ENCODE-proximal
- MSX2 (msh homeobox 2): ENCODE-distal
- MT1G: ENCODE-distal
- MTA1: CollecTRI, DoRothEA, TRRUST; PMID 21555589
- MTF2: ENCODE-distal
- MTFR2: ENCODE-proximal
- MTMR12: ENCODE-proximal
- MTMR4: ENCODE-proximal
- MTOR: ENCODE-proximal
- MTRNR2L1: ENCODE-proximal
- MTRNR2L2 (MT-RNR2 like 2 (pseudogene)): ENCODE-proximal
- MTRNR2L8 (MT-RNR2 like 8 (pseudogene)): ENCODE-proximal
- MUC2: CollecTRI, DoRothEA, DoRothEA-A, ExTRI, HTRI, HTRIdb, PAZAR, RegNetwork, TFactS, TRED, TRRD, TRRUST; PMID 11212251, 12077147, 12082130, 9224654
- MUC4: CollecTRI, DoRothEA, ExTRI, GEREDB, RegNetwork, TRED, TRRUST; PMID 11418607, 15461591
- MUC5AC: CollecTRI, DoRothEA, ExTRI, RegNetwork, TRED, TRRUST; PMID 12077147, 14570593, 16773182, 22700966
- MUC5B: CollecTRI, ExTRI, NTNU.Curated, PAZAR; PMID 17600309, 12077147
- MUC6: CollecTRI, DoRothEA, TRRUST; PMID 15979574
- MVD: ENCODE-proximal
- MVK: ENCODE-proximal
- MXD1: ENCODE-proximal
- MYB: CollecTRI, DoRothEA, ExTRI, HTRI, HTRIdb, NTNU.Curated; PMID 7559553
- MYBL1: CollecTRI, DoRothEA, ExTRI, RegNetwork, TRED, TRRUST; PMID 10951586
- MYBL2: CollecTRI, DoRothEA, ExTRI, HOCOMOCO, NTNU.Curated, RegNetwork, TRED, TRRUST; PMID 15922873
- MYBPH (myosin binding protein H): ENCODE-distal
- MYC: CollecTRI, DoRothEA, ExTRI, FANTOM4, KEGG, NTNU.Curated, ReMap, RegNetwork, TRED, TRRUST; PMID 11470523, 2057364, 2284094, 7753559, 8355712, 8437848, 9492315
- MYCN: CollecTRI, DoRothEA, ExTRI, NTNU.Curated, ORegAnno, TRRUST; PMID 14567977, 14645238, 21123453, 22815527
- MYEOV: ENCODE-distal
- MYH14: ENCODE-distal
- MYH9: DoRothEA, ENCODE-proximal, ReMap
- MYL11: ENCODE-distal
- MYL2: ENCODE-distal
- MYO1B: ENCODE-distal
- MYO3B: ENCODE-distal
- MYOG: ENCODE-distal
- MZT2B: ENCODE-distal
- NAB2 (NGFI-A binding protein 2): CollecTRI, DoRothEA, HTRI, HTRIdb; PMID 16260776
- NACC1 (nucleus accumbens associated 1): ENCODE-distal
- NAIF1: ENCODE-proximal
- NAPSA: ENCODE-distal
- NBPF1: ENCODE-proximal
- NCAM1: DoRothEA, PAZAR; PMID 1679021, 2325642, 7910552
- NCDN: ENCODE-proximal
- NCEH1: KEGG
- NCKAP1 (NCK associated protein 1): ENCODE-distal
- NCOA3: CollecTRI, ENCODE-distal, ExTRI; PMID 23660594
- NDC1: ENCODE-distal
- NDUFAF8: ENCODE-proximal
- NDUFS8: CollecTRI, DoRothEA, ExTRI, HTRI, HTRIdb, NTNU.Curated; PMID 11955626
- NDUFV1 (NADH:ubiquinone oxidoreductase core subunit V1): CollecTRI, DoRothEA, SIGNOR, TRRUST; PMID 17786189
- NDUFV2: CollecTRI, DoRothEA, ExTRI, GEREDB, SIGNOR, TRRUST; PMID 17786189
- NEK6: DoRothEA, ENCODE-distal, ReMap
- NES: CollecTRI, ENCODE-distal, ExTRI, GEREDB; PMID 15135078, 19245830
- NEU1: CollecTRI, ENCODE-proximal, TFactS; PMID 14597183
- NF1: CollecTRI, DoRothEA, ExTRI, TFactS, TRRUST; PMID 10082137, 10435592, 11145742, 11433027, 12234688, 12568725, 14647436, 18342022 and 5 more
- NFATC2IP: ENCODE-proximal
- NFE2L1: ENCODE-proximal
- NFKB1: ARACNe-GTEx, CollecTRI, DoRothEA, ExTRI, TRRUST; PMID 20427719, 20538607, 9151857
- NFKB2: CollecTRI, DoRothEA, RegNetwork, TRED, TRRUST; PMID 7541912
- NGDN: ENCODE-proximal
- NGFR: CollecTRI, ENCODE-distal, ExTRI, TFactS; PMID 11839795, 19114034, 21123453
- NIBAN3: ENCODE-distal
- NKG7: ENCODE-distal
- NKX2-1 (NK2 homeobox 1): CollecTRI, DoRothEA, DoRothEA-A, ExTRI, HTRI, HTRIdb, NTNU.Curated, TRRUST; PMID 10684967, 15264213
- NLE1: ENCODE-proximal
- NMU: ENCODE-distal
- NOD2: ENCODE-distal
- NOL7: CollecTRI, DoRothEA, DoRothEA-A, HTRI, HTRIdb, TRRUST; PMID 20206243
- NOS1: CollecTRI, DoRothEA, TRRUST; PMID 12237165
- NOS3 (nitric oxide synthase 3): CollecTRI, DoRothEA, DoRothEA-A, ExTRI, HTRI, HTRIdb, NTNU.Curated, TFactS, TRRD, TRRUST; PMID 10574932, 10713142, 12270858, 12684688, 12759366, 15061658, 15180995, 15722551 and 3 more
- NOTUM: ENCODE-distal
- NOX4: CollecTRI, DoRothEA, HTRI, HTRIdb; PMID 21235713
- NPHP4: ENCODE-proximal
- NPIPA1: ENCODE-distal
- NPNT: ENCODE-distal
- NPY: CollecTRI, DoRothEA, DoRothEA-A, ExTRI, PAZAR, RegNetwork, TRED, TRRUST; PMID 12760745, 2376581, 8123590
- NQO2: CollecTRI, DoRothEA, DoRothEA-A, ExTRI, HTRI, HTRIdb, JASPAR, ReMap, RegNetwork, TRED, TRRUST; PMID 11154737, 15451063
- NR0B2: ENCODE-proximal
- NR4A1: CollecTRI, DoRothEA, HOCOMOCO, ReMap, TRRUST; PMID 8961265
- NR5A1: CollecTRI, DoRothEA, GEREDB, TFactS, TRRUST; PMID 12390883, 9013759
- NSD2: ENCODE-distal
- NSMAF: ENCODE-distal
- NT5E: CollecTRI, DoRothEA, ExTRI, TRRUST; PMID 10428853, 22899823
- NTRK1: CollecTRI, ENCODE-distal, ExTRI; PMID 19643914, 19656944, 21123453
- NUBP2: ENCODE-proximal
- NUCKS1: ENCODE-proximal
- NUCLEOLIN: ENCODE-distal
- NUDT1: ENCODE-distal
- NUDT3 (nudix hydrolase 3): ENCODE-distal
- NUMB: ENCODE-proximal
- NUP153: ENCODE-distal
- NUP214: ENCODE-distal, ENCODE-proximal
- NXF3: ENCODE-distal
- NXT1: ENCODE-proximal
- OAT: CollecTRI, DoRothEA, ExTRI, TRRUST; PMID 2373169, 7523372
- ODC1: CollecTRI, DoRothEA, ExTRI, NTNU.Curated, RegNetwork, TRED, TRRUST; PMID 10374837, 10448078, 11149424, 12297499, 7876196, 8132514, 9115370
- OFD1: ENCODE-distal
- OPRM1: CollecTRI, DoRothEA, DoRothEA-A, ExTRI, HTRI, HTRIdb, NTNU.Curated, Pavlidis2021, RegNetwork, TFactS, TRED, TRRUST; PMID 11675004, 17990281, 19164126, 19765550, 20385708
- OPTN: ENCODE-distal
- ORC2 (origin recognition complex subunit 2): CollecTRI, ENCODE-proximal, ExTRI; PMID 21879882
- ORC3: ENCODE-distal
- ORC6: ENCODE-proximal
- ORMDL2: ENCODE-proximal
- OSBP: ENCODE-proximal
- OSBPL10: ENCODE-distal
- OSBPL2: ENCODE-proximal
- OTUB2: ENCODE-proximal
- OXTR: CollecTRI, DoRothEA, ExTRI, RegNetwork, TRED, TRRUST; PMID 16254027, 22030357, 24275011
- P2RX4: CollecTRI, DoRothEA, ExTRI, GEREDB, TRRUST; PMID 11299224
- P2RX6: ENCODE-proximal
- P2RY10: ENCODE-distal
- P2RY11: ENCODE-distal
- P2RY2: ENCODE-distal
- P2RY8: DoRothEA, ENCODE-distal, ReMap
- P4HA1 (prolyl 4-hydroxylase subunit alpha 1): CollecTRI, DoRothEA, TRRUST; PMID 21829524
- P4HB: ENCODE-proximal
- PABPN1 (poly(A) binding protein nuclear 1): ENCODE-proximal
- PADI1: CollecTRI, DoRothEA, DoRothEA-A, ExTRI, GEREDB, HTRI, HTRIdb, NTNU.Curated, TRRUST; PMID 17851584
- PADI2: CollecTRI, ENCODE-distal, ExTRI, GEREDB, NTNU.Curated; PMID 15854045
- PADI3: CollecTRI, DoRothEA, DoRothEA-A, ExTRI, GEREDB, HTRI, HTRIdb, TRRUST; PMID 16671893
- PADI4: CollecTRI, DoRothEA, ExTRI, HTRI, HTRIdb; PMID 17456793
- PAEP: CollecTRI, DoRothEA, ExTRI, HTRI, HTRIdb; PMID 11369448, 24060634
- PAGE1: ENCODE-distal
- PAIP2B: ENCODE-proximal
- PALLD: DoRothEA, ENCODE-distal, ReMap
- PAX6: CollecTRI, DoRothEA, ExTRI, TFactS, TRRD, TRRUST; PMID 11574690
- PCK1: CollecTRI, DoRothEA, ENCODE-proximal, ExTRI, NTNU.Curated, RegNetwork, TFactS, TRED, TRRUST; PMID 14744869, 19329064
- PCK2: ENCODE-proximal
- PCYT1A: CollecTRI, DoRothEA, ExTRI, NTNU.Curated, ReMap, SIGNOR, TFactS; PMID 10216289, 10744779, 12794070, 15247247, 16157598, 16484221, 17384411, 20096375
- PDE4DIP: ENCODE-proximal
- PDE5A: ENCODE-distal
- PDE6A: CollecTRI, DoRothEA, RegNetwork, TRED, TRRUST; PMID 9770645
- PDE6B (phosphodiesterase 6B): CollecTRI, DoRothEA, TRRUST; PMID 11438531
- PDGFA: CollecTRI, DoRothEA, ExTRI, HTRI, HTRIdb, NTNU.Curated; PMID 10364563, 11823426, 15297375, 22964636, 7499234, 9321833, 9351401, 9453298
- PDGFB: CollecTRI, DoRothEA, ExTRI, NTNU.Curated, RegNetwork, TRED, TRRUST; PMID 11222751, 11967988, 15175554, 22415074, 8662647
- PDGFC: CollecTRI, DoRothEA, ExTRI, RegNetwork, SIGNOR, TRED, TRRUST; PMID 15247255
- PDHA1 (pyruvate dehydrogenase E1 subunit alpha 1): CollecTRI, DoRothEA, RegNetwork, TRED, TRRUST; PMID 8476854
- PDIA2 (protein disulfide isomerase family A member 2): CollecTRI, DoRothEA, TRRUST; PMID 8503862
- PDIK1L: ENCODE-distal
- PDK2: ENCODE-proximal
- PELO: CollecTRI, DoRothEA, TRRUST; PMID 17669516
- PERP: ENCODE-distal
- PGD: ENCODE-proximal
- PGK1: ENCODE-distal
- PGLYRP2 (peptidoglycan recognition protein 2): CollecTRI, DoRothEA, ExTRI, TRRUST; PMID 16714290
- PGM2: ENCODE-distal
- PGP: ENCODE-proximal
- PGR (progesterone receptor): CollecTRI, DoRothEA, DoRothEA-A, ExTRI, HTRI, HTRIdb, NTNU.Curated, RegNetwork, TRED, TRRUST; PMID 10894148, 12554796, 12706304, 15019994, 20087433
- PHF19 (PHD finger protein 19): ENCODE-proximal
- PHGDH: CollecTRI, DoRothEA, ExTRI, SIGNOR, TRRUST; PMID 15139021, 15364550, 18378410, 7592774
- PHTF2: ENCODE-proximal
- PI4KA: ENCODE-proximal
- PICALM: ENCODE-distal
- PIK3CG: ENCODE-distal
- PIM1: CollecTRI, DoRothEA, ENCODE-distal, HOCOMOCO, ReMap, TFactS, TRRD
- PIP4P1: ENCODE-proximal
- PITX2: DoRothEA, ENCODE-proximal, ReMap
- PKLR (pyruvate kinase L/R): ENCODE-distal
- PLAA: CollecTRI, DoRothEA, TRRUST; PMID 18291623
- PLAC1: CollecTRI, DoRothEA, ExTRI, GEREDB, TRRUST; PMID 19652226
- PLAT: CollecTRI, DoRothEA, DoRothEA-A, ExTRI, GEREDB, HTRI, HTRIdb, TRRUST; PMID 10452548, 18419748, 21437359, 2172788, 9851700
- PLAU: CollecTRI, DoRothEA, DoRothEA-A, ExTRI, HTRI, HTRIdb, NTNU.Curated, RegNetwork, TRED, TRRUST; PMID 10361124, 21076612, 21567400, 23978400
- PLAUR: CollecTRI, DoRothEA, DoRothEA-A, ExTRI, HTRI, HTRIdb, NTNU.Curated, PAZAR, RegNetwork, TFactS, TRED, TRRD, TRRUST; PMID 10684975, 11234878, 14660675, 16261846, 16491955, 17317820, 17510314, 20736951 and 2 more
- PLCD1: ENCODE-distal
- PLCG1: ENCODE-distal
- PLCG2: DoRothEA, ENCODE-distal, ReMap
- PLEK: ENCODE-distal
- PLEKHA6: ENCODE-distal
- PNN: ENCODE-proximal
- PNOC: CollecTRI, DoRothEA, DoRothEA-A, ExTRI, GEREDB, HTRI, HTRIdb, RegNetwork, TRED, TRRUST; PMID 12062800
- POLD1: CollecTRI, DoRothEA, ExTRI, GEREDB, TRRUST; PMID 11375983, 9030545
- POLD2: CollecTRI, DoRothEA, TRRUST; PMID 10978529
- POLE2: CollecTRI, DoRothEA, GEREDB, TRRUST; PMID 11433027
- POLR2B: ENCODE-distal
- POLR2J3: ENCODE-distal
- PON1 (paraoxonase 1): CollecTRI, DoRothEA, ExTRI, SIGNOR, TRRUST; PMID 12639220, 15380450, 18572174, 19013297, 20092859
- POR: CollecTRI, DoRothEA, ENCODE-proximal, ExTRI, SIGNOR, TRRUST; PMID 10864447, 21900384, 8660656
- POSTN: ENCODE-distal
- POU2F2: ENCODE-distal
- PPFIA4: ENCODE-distal
- PPIL2: ENCODE-proximal
- PPIP5K2: ENCODE-distal
- PPL: CollecTRI, DoRothEA, JASPAR, TRRUST; PMID 19583808
- PPM1B: ENCODE-proximal
- PPM1K: ENCODE-distal
- PPP1R13B: ENCODE-distal
- PPP2R2B (protein phosphatase 2 regulatory subunit Bbeta): CollecTRI, DoRothEA, ExTRI, TRRUST; PMID 20533062
- PPP2R5C: DoRothEA, ENCODE-distal, HOCOMOCO, ReMap
- PRADC1: ENCODE-proximal
- PRAME (PRAME nuclear receptor transcriptional regulator): ENCODE-proximal
- PRKACA: CollecTRI, ENCODE-proximal, ExTRI; PMID 10949931, 11562358, 12169688, 12694408, 12759366, 16574895, 16790435, 9415398 and 1 more
- PRKAR2B: ENCODE-distal
- PRKCB: CollecTRI, ENCODE-distal, ExTRI; PMID 12105191, 20179320
- PRKCE: CollecTRI, DoRothEA, ExTRI, IntAct, ReMap, TRRUST; PMID 18249093, 24825907
- PRM1: CollecTRI, DoRothEA, ENCODE-proximal, TRRUST; PMID 18721868
- PRM2: ENCODE-proximal
- PRM3: ENCODE-proximal
- PRMT1: ENCODE-proximal
- PRMT5: ENCODE-proximal
- PRNP: CollecTRI, DoRothEA, ExTRI, TRRUST; PMID 18505676, 18990686, 19064990, 20158453, 23131565, 8619825
- PROC: CollecTRI, DoRothEA, DoRothEA-A, ORegAnno, PAZAR, TFactS, TRRD; PMID 15933209
- PROM1: CollecTRI, DoRothEA, ExTRI, TRRUST; PMID 22945648
- PROM2: ENCODE-distal
- PROSER3: ENCODE-proximal
- PRPF40A: ENCODE-proximal
- PRR11: ENCODE-proximal
- PRR14 (proline rich 14): ENCODE-proximal
- PRRC1: ENCODE-distal
- PRSS50: CollecTRI, DoRothEA, ExTRI, GEREDB, HOCOMOCO, TRRUST; PMID 17283160, 18462069, 20506264
- PSEN1: ARACNe-GTEx, CollecTRI, DoRothEA, ExTRI, GEREDB, RegNetwork, TRED, TRRUST; PMID 10446206
- PSIP1: CollecTRI, DoRothEA, ExTRI, TRRUST; PMID 22019592, 22615874, 23386123
- PSMB3: ENCODE-proximal
- PSMB9: ENCODE-distal
- PSME1: ENCODE-distal
- PSME2: ENCODE-proximal
- PSMG2 (proteasome assembly chaperone 2): ENCODE-distal
- PTEN: CollecTRI, DoRothEA, ExTRI, TRRUST; PMID 12804776, 19114034, 22030357, 22810004, 23104175
- PTGES: CollecTRI, DoRothEA, ExTRI, GEREDB, TRRUST; PMID 12818425, 20688046
- PTGIR: CollecTRI, DoRothEA, DoRothEA-A, HTRI, HTRIdb, TRRUST; PMID 19118563
- PTGS2: CollecTRI, DoRothEA, ExTRI, NTNU.Curated, RegNetwork, TRED, TRRUST; PMID 10825178, 15767339, 16840740, 17012241, 17616668, 23635401
- PTHLH: CollecTRI, DoRothEA, DoRothEA-A, ENCODE-distal, ExTRI, HTRI, HTRIdb, RegNetwork, TFactS, TRED, TRRUST; PMID 15889157, 8063775, 9030555
- PTK6: CollecTRI, DoRothEA, DoRothEA-A, HTRI, HTRIdb, TRRUST; PMID 11997104
- PTN: CollecTRI, DoRothEA, ExTRI, RegNetwork, TRED, TRRUST; PMID 10962555
- PTPRB: ENCODE-distal
- PTPRC: ENCODE-distal
- PTPRE: ENCODE-distal
- PTPRS: ENCODE-distal
- PTTG1: CollecTRI, DoRothEA, ExTRI, FANTOM4, TFactS, TRRUST; PMID 12403781, 14644503, 18339849
